Complex: CRL3 E3 ubiquitin ligase complex, KLHL13 variant
Organism: Homo sapiens
Complex Portal accession: CPX-8090
Also called: CRL3-KLHL13 complex; BCR E3 ubiquitin ligase complex, KLHL13 variant
Assembly: Heterohexamer

E3 ubiquitin ligase which catalyzes the transfer of ubiquitin from an E2 enzyme to a substrate bound to a substrate receptor by promoting the formation of an isopeptide bond between the Ub carboxy-terminus and specific lysine side chains on the substrate. RL3-KLHL13 target proteins include the serine/threonine-protein kinase Aurora B (Q96GD4), which as a component of the Chromosomal Passenger complex (CPX-116) ensures chromosome bi-orientation on the mitotic spindle during metaphase by phosphorylating multiple kinetochore components. AURKB also acts as a critical regulator of the assembly and disassembly of type III intermediate filaments, including vimentin and desmin suggesting a role for this complex in skeletal muscle function.

Properties: The cullin protein (CUL3) acts as an assembly factor that provides a scaffold for assembly of a RING box-domain protein (RBX1) and a BTB (Bric-a-brac, Tramtrack, and Broad) domain-containing proteins as substrate receptor. The BTB adaptor domain dimerizes and recruits two CUL3 subunits into the CRL3 complex via an 8 amino acid N-terminal extension sequence of CUL3 which enables binding to the 3-box, a two-helix extension of the BTB domain, in a hydrophobic groove centrally located between the BTB and BACK domains of the adaptor. The BTB-containing proteins typically host a second protein-protein interaction domain, so that a single subunit functions as both adaptor and substrate-recognition module.

Gene Ontology: Cul3-RING ubiquitin ligase complex (GO:0031463); ubiquitin protein ligase activity (GO:0061630); proteasome-mediated ubiquitin-dependent protein catabolic process (GO:0043161); ubiquitin binding (GO:0043130)

Components:
- RBX1 (E3 ubiquitin-protein ligase RBX1, UniProt P62877), 2 copies
- CUL3 (Cullin-3, UniProt Q13618), 2 copies
- KLHL13 (Kelch-like protein 13, UniProt Q9P2N7), 2 copies

EC: 2.3.2.32
Reactome: R-HSA-976101
Evidence: biological system reconstruction evidence based on inference from background scientific knowledge used in manual assertion (ECO:0005547)
References: PMID 35580799, PMID 24959344, PMID 17543862, PMID 29249570